Category: Nucleoplasm
Organism: Homo sapiens
Source: HPA subcellular, main location

Members (3249):
1. A1CF, AAMDC, ABCA5, ABCA6, ABCA8, ABHD12B, ABHD16B, ABHD4, ABHD8, ABI2, ABL1, ABLIM3, ABRACL, ABTB2, ABTB3, ACAP3, ACBD6, ACIN1, ACP1, ACTL6A, ACTR8, ACTRT3, ACYP2, ADAMTS17, ADAMTS5, ADARB1, ADAT1, ADAT3, ADCK1, ADI1, ADNP, ADPRM, ADPRS, AEBP2, AFF3, AFF4, AFG2B, AGL, AGTPBP1, AHDC1, AHRR, AKAP8, AKIP1, AKIRIN1, AKIRIN2, AKNA, AKR1D1, ALDH1A3, ALG8, ALKBH1
2. ALKBH2, ALKBH3, ALKBH6, ALKBH8, ALOX5, ALPK3, ALX4, AMD1, AMMECR1, AMMECR1L, AMZ2, ANAPC10, ANAPC11, ANAPC15, ANAPC2, ANAPC5, ANGEL1, ANGEL2, ANKDD1A, ANKFN1, ANKRD10, ANKRD11, ANKRD12, ANKRD13D, ANKRD17, ANKRD20A1, ANKRD22, ANKRD39, ANKRD61, ANKRD65, ANKRD7, ANKS1A, ANKS1B, ANKS3, ANKZF1, ANLN, ANP32A, ANP32B, ANP32D, ANP32E, ANXA11, ANXA2R, APEX1, APIP, APLF, APOBEC2, APOBEC3A, APOBEC3B, APOC3, APPBP2
3. AQR, ARB2A, ARGLU1, ARHGAP10, ARHGAP36, ARHGAP39, ARHGEF10, ARHGEF38, ARID1A, ARID1B, ARID2, ARID3A, ARID3B, ARID4A, ARID5A, ARIH1, ARIH2, ARK2N, ARL17A, ARL6IP4, ARMC8, ARMCX3, ARMCX4, ARNT2, ARPC2, ARPC3, ARRB1, ARRDC2, ASB1, ASCC1, ASCL1, ASF1A, ASF1B, ASH2L, ASPDH, ASPN, ASPSCR1, ASXL2, ATAD2, ATAD2B, ATAD5, ATE1, ATF1, ATF2, ATF4, ATF5, ATF6B, ATG16L2, ATM, ATN1
4. ATOH1, ATOH8, ATOSA, ATOX1, ATP6V1C1, ATR, ATRIP, ATXN1, ATXN1L, ATXN7L3B, AURKB, AUTS2, BACC1, BACH1, BACH2, BAG1, BAG6, BAHD1, BANF1, BANP, BAP1, BARX1, BARX2, BATF, BAZ1B, BAZ2B, BBOF1, BBX, BCCIP, BCL11A, BCL11B, BCL2L2, BCL3, BCL6, BCL6B, BCL7B, BCL7C, BCL9L, BCLAF3, BCOR, BCORL1, BDP1, BEAN1, BEGAIN, BEND3, BHLHE41, BICRA, BICRAL, BIRC7, BIVM
5. BLK, BLM, BLTP3B, BMAL1, BNC1, BOD1L1, BOLA2, BPTF, BRAT1, BRCA2, BRCC3, BRD3, BRD4, BRD8, BRD9, BRME1, BRMS1L, BRPF3, BRSK1, BRWD3, BSPRY, BTAF1, BTBD6, BTBD8, BTBD9, BTG1, BTRC, BUB1, BUB3, BUD13, BUD31, C11orf21, C11orf71, C16orf46, C16orf87, C17orf100, C17orf107, C17orf50, C19orf44, C19orf47, C1QTNF6, C1S, C1orf174, C1orf226, C1orf52, C20orf173, C21orf58, C22orf23, C2CD2, C2CD4A
6. C2orf42, C2orf49, C2orf66, C2orf78, C5orf24, C6orf163, C7orf25, C8orf74, C8orf76, C8orf82, C9orf152, C9orf78, CACFD1, CACUL1, CAMKMT, CAMKV, CAMTA2, CAPG, CAPN13, CAPN15, CAPN5, CARD8, CARM1, CASD1, CASK, CASKIN1, CASP2, CASZ1, CBARP, CBFA2T3, CBLC, CBLN3, CBR1, CBX2, CBX3, CBX4, CBX5, CBX6, CBX7, CBX8, CBY3, CC2D1B, CCAR1, CCDC102A, CCDC106, CCDC110, CCDC117, CCDC12, CCDC138, CCDC141
7. CCDC150, CCDC152, CCDC169, CCDC171, CCDC174, CCDC175, CCDC18, CCDC61, CCDC82, CCDC83, CCDC89, CCDC97, CCM2L, CCNB3, CCNC, CCND1, CCND2, CCND3, CCNDBP1, CCNE1, CCNF, CCNG1, CCNH, CCNK, CCNL2, CCNT1, CCNY, CD70, CDA, CDADC1, CDC14B, CDC25A, CDC26, CDC27, CDC40, CDC45, CDC5L, CDC7, CDC73, CDCA2, CDCA4, CDCA5, CDIN1, CDK14, CDK2, CDK20, CDK2AP1, CDK2AP2, CDK5R1, CDK7
8. CDK8, CDK9, CDKL5, CDKN2A, CDKN2AIP, CDKN2B, CDKN2D, CDO1, CDR2, CDT1, CDX2, CEBPA, CEBPB, CEBPD, CEBPE, CEBPG, CEBPZ, CEBPZOS, CECR2, CEFIP, CELF1, CELF2, CELF3, CELF4, CEMP1, CENATAC, CENPA, CENPF, CENPN, CENPO, CENPP, CENPQ, CENPV, CENPW, CERS3, CFAP68, CFDP1, CGAS, CGGBP1, CGRRF1, CHAF1A, CHAF1B, CHAMP1, CHCT1, CHD1L, CHD2, CHD4, CHD6, CHD7, CHD8
9. CHD9, CHEK1, CHEK2, CHM, CHMP7, CHN2, CHP2, CHRAC1, CHTF18, CHUK, CIAO1, CIART, CIB2, CIC, CIITA, CIMIP6, CIRBP, CITED1, CITED2, CIZ1, CLASRP, CLDND1, CLDND2, CLK2, CLK3, CLOCK, CLP1, CMPK1, CMTM1, CMTM3, CMTM8, CMTR1, CNBP, CNOT11, CNOT2, CNTD1, CNTNAP1, COL2A1, COL9A3, COLGALT2, COMMD1, COMMD10, COMMD9, COPRS, COPS3, COPS5, COPS6, COPS7A, COPS7B, COPS8
10. COQ3, CPA5, CPED1, CPLANE2, CPSF1, CPSF2, CPSF4, CPSF7, CRACD, CRAMP1, CRCP, CREB1, CREB3L1, CREB5, CREBBP, CREBRF, CREM, CRKL, CRTC2, CRTC3, CRYBB2, CRYBG2, CSDC2, CSE1L, CSNK2A1, CSNK2A3, CSNK2B, CSRNP1, CSTF1, CSTF2, CSTF2T, CSTF3, CTBP1, CTBP2, CTC1, CTCF, CTDP1, CTDSP1, CTDSP2, CTDSPL2, CTHRC1, CTNNBL1, CTR9, CTXN1, CUL2, CUL4A, CUL4B, CWC27, CXXC1, CXXC4
11. CXXC5, CXorf58, CYB5RL, CYRIA, CYRIB, CYYR1, DAAM2, DACH2, DACT1, DALRD3, DAZAP1, DBF4B, DBR1, DCAF1, DCAF11, DCAF17, DCAF4, DCAF6, DCAF7, DCAF8, DCAKD, DCANP1, DCK, DCLK1, DCLRE1A, DCLRE1C, DCPS, DCUN1D1, DDB1, DDIT3, DDN, DDX1, DDX11, DDX19A, DDX19B, DDX25, DDX41, DDX53, DEAF1, DEDD2, DEF6, DEK, DELE1, DENND2B, DENND2C, DEPDC1, DERA, DERPC, DHRS1, DHRS12
12. DHX16, DHX34, DHX38, DHX40, DHX8, DHX9, DIDO1, DIP2A, DIS3, DISP3, DLGAP4, DLK2, DLL3, DLST, DLX1, DLX3, DLX4, DLX5, DMAP1, DMC1, DMRTC1, DMTF1, DNAJB1, DNAJB4, DNAJB5, DNAJB6, DNAJB7, DNAJC17, DNAJC25, DNAJC7, DNAJC8, DNAJC9, DND1, DNMT1, DNMT3A, DNMT3B, DNPH1, DNTT, DOK7, DOP1A, DOP1B, DOT1L, DPF2, DPF3, DPH1, DPH3, DPPA2, DPY30, DPYSL5, DR1
13. DROSHA, DSCC1, DSN1, DTL, DUS3L, DUSP12, DUSP16, DUSP18, DUSP19, DUSP23, DUSP26, DUSP3, DUSP4, DUT, DYRK1B, DYRK2, DYRK3, E2F1, E2F3, E2F4, E2F5, E2F6, E4F1, EBF1, EBF2, EBF3, ECEL1, ECPAS, ECSIT, ECT2, ECT2L, EDARADD, EDRF1, EED, EEF2K, EFCAB12, EFCAB6, EFCC1, EFNB2, EFS, EFTUD2, EGLN2, EGR1, EGR2, EGR3, EHF, EID1, EID2, EIF2AK1, EIF4A3
14. EIF6, ELAC1, ELAC2, ELAVL1, ELAVL2, ELF1, ELF2, ELF3, ELF5, ELK1, ELK3, ELK4, ELL, ELL2, ELMOD1, ELOA2, ELP4, EME1, EMP2, EMSY, EMX2, EN2, ENOPH1, ENTPD7, ENTREP2, ENTREP3, EOMES, EP300, EP400, EPAS1, EPC1, EPHX3, EPM2A, EPOP, ERCC1, ERCC2, ERCC3, ERCC5, ERCC6, ERF, ERG, ERH, ERI2, ERICH4, ERLN, ERVMER34-1, ESCO2, ESPL1, ESR2, ESRP2
15. ESRRB, ESRRG, ESS2, ETAA1, ETNPPL, ETS1, ETS2, ETV1, ETV3, ETV5, ETV7, EVI5L, EVX1, EWSR1, EXO1, EXO5, EXOSC3, EXTL2, EYA3, EYA4, EZH1, EZH2, EZHIP, FAAP100, FAAP20, FAAP24, FABP7, FAF1, FAM107B, FAM111B, FAM117A, FAM117B, FAM120B, FAM124A, FAM124B, FAM131B, FAM135A, FAM13B, FAM168A, FAM181A, FAM200C, FAM217B, FAM219B, FAM222B, FAM227A, FAM228A, FAM229B, FAM240C, FAM50A, FAM50B
16. FAM76B, FAM81A, FAM83A, FAM90A1, FAM90A10, FAM90A11, FAM90A12, FAM90A13, FAM90A14, FAM90A15, FAM90A16, FAM90A17, FAM90A18, FAM90A19, FAM90A20, FAM90A22, FAM90A23, FAM90A24, FAM90A26, FAM90A3, FAM90A5, FAM90A7, FAM90A8, FAM90A9, FAM9B, FANCA, FANCC, FANCE, FANCF, FANCI, FANCM, FANK1, FARSB, FAXC, FBRS, FBXL17, FBXL18, FBXL19, FBXL6, FBXO27, FBXO28, FBXO3, FBXO31, FBXO33, FBXO4, FBXO42, FBXO44, FBXO5, FBXO8, FBXW10
17. FBXW2, FCF1, FCHO1, FCHSD1, FEM1B, FEM1C, FEN1, FEZF1, FGF1, FGF12, FGGY, FHIP2B, FHL3, FICD, FIP1L1, FIRRM, FIZ1, FKBP5, FKBPL, FLYWCH2, FMN1, FN3KRP, FNBP4, FNDC4, FOS, FOSB, FOSL1, FOSL2, FOXA1, FOXA3, FOXC1, FOXD4, FOXD4L1, FOXD4L3, FOXD4L4, FOXD4L5, FOXD4L6, FOXF1, FOXJ2, FOXK1, FOXK2, FOXL2, FOXN2, FOXN3, FOXO1, FOXO3, FOXP1, FOXP2, FOXP3, FOXP4
18. FOXQ1, FOXR1, FOXR2, FRAT2, FRK, FSBP, FSTL3, FUBP1, FUBP3, FUS, FUT9, FXYD3, FZD10, FZD3, GABPA, GABPB1, GABPB2, GADD45B, GAL3ST4, GALM, GAREM1, GARIN1A, GARRE1, GASK1B, GATA1, GATA2, GATA3, GATA5, GATA6, GATAD1, GATAD2A, GATAD2B, GATD1, GBX2, GCAT, GCFC2, GCH1, GCHFR, GCKR, GCLC, GCNA, GDA, GDPD3, GEN1, GFOD2, GID8, GINS1, GINS2, GINS3, GINS4
19. GIPC2, GIPC3, GLB1L2, GLI3, GLIS1, GLIS2, GLIS3, GLRX2, GLYR1, GMEB1, GMEB2, GMNN, GMPPA, GMPR2, GNAS, GPATCH1, GPATCH11, GPATCH2L, GPATCH3, GPBP1L1, GPC5, GPCPD1, GPKOW, GPR27, GPS1, GPS2, GRHL1, GRHL2, GRHL3, GRK3, GSDMB, GSDMD, GSK3A, GSK3B, GSS, GSTCD, GTF2A1, GTF2A1L, GTF2A2, GTF2E1, GTF2E2, GTF2F1, GTF2F2, GTF2H1, GTF2H3, GTF2I, GTF2IRD1, GTF2IRD2, GTF2IRD2B, GTF3A
20. GTF3C2, GTF3C4, GTF3C5, GTF3C6, GTSF1, GUCD1, GUCY1A1, GXYLT2, H1-1, H1-5, H2AC1, H2AC12, H2AC14, H2AC15, H2AC18, H2AC20, H2AC21, H2AC25, H2AC4, H2AC6, H2AC7, H2AJ, H2AX, H2AZ1, H2BC11, H2BC12, H2BC12L, H2BC13, H2BC14, H2BC15, H2BC17, H2BC18, H2BC21, H2BC26, H2BC3, H2BC5, H2BC7, H2BC9, H3-3A, H3-4, H3-5, H3-7, H3C11, H3C15, H3Y1, H3Y2, H4C4, HAND1, HAND2, HAPSTR1
21. HASPIN, HAT1, HCFC1, HCFC1R1, HCFC2, HDAC1, HDAC2, HDAC3, HDAC9, HDGF, HDGFL2, HDGFL3, HEATR3, HECTD2, HELB, HELLS, HEMGN, HEMK2, HES1, HES3, HES4, HES5, HES7, HESX1, HEXIM1, HEY1, HHEX, HHIP, HIC2, HIF1AN, HIPK2, HIRA, HIRIP3, HIVEP1, HIVEP2, HIVEP3, HLF, HLTF, HMBOX1, HMCES, HMG20A, HMG20B, HMGB1, HMGB1P1, HMGB2, HMGB3, HMGN1, HMGN2, HMGN3, HMGN4
22. HMGN5, HMGXB4, HMX3, HNF1A, HNF1B, HNF4A, HNF4G, HNRNPA0, HNRNPA1, HNRNPA1L2, HNRNPA1L3, HNRNPA2B1, HNRNPA3, HNRNPAB, HNRNPC, HNRNPCL1, HNRNPCL2, HNRNPCL3, HNRNPCL4, HNRNPD, HNRNPDL, HNRNPF, HNRNPH1, HNRNPH2, HNRNPH3, HNRNPK, HNRNPL, HNRNPLL, HNRNPM, HNRNPR, HNRNPU, HNRNPUL1, HNRNPUL2, HORMAD1, HORMAD2, HOXA10, HOXA11, HOXA13, HOXA3, HOXA6, HOXA7, HOXA9, HOXB1, HOXB13, HOXB2, HOXB3, HOXB4, HOXB5, HOXB6, HOXB8
23. HOXB9, HOXC11, HOXC4, HOXC5, HOXC6, HOXC9, HOXD1, HOXD10, HOXD11, HOXD13, HOXD3, HOXD4, HPSE, HR, HS6ST1, HSBP1L1, HSF1, HSF2, HSF2BP, HSF5, HSFX2, HSPA12B, HSPB7, HSPB9, HTATSF1, HTR2B, HTT, HUS1, HUS1B, HYPK, IAH1, IBTK, ID1, ID3, ID4, IER2, IER5, IER5L, IFI44, IFI44L, IFRD2, IGFL2, IGHMBP2, IGSF23, IGSF3, IHO1, IKZF1, IKZF3, IKZF5, IL33
24. ILF2, IMPA2, IMPACT, IMUP, INAVA, ING1, ING2, ING3, ING4, INIP, INKA2, INO80B, INO80C, INO80E, INS-IGF2, INSM2, INTS1, INTS13, INTS15, INTS5, INTS6, INTS8, INTS9, IP6K3, IPMK, IPO11, IPO8, IRF1, IRF2, IRF2BP1, IRF2BP2, IRF2BPL, IRF4, IRF7, IRF8, IRX3, ISG20L2, ISL1, ISM2, ISX, ISYNA1, ITCH, ITGB1BP1, ITGB3BP, ITPKB, ITPRID1, IWS1, JADE1, JADE2, JAK2
25. JHY, JMJD1C, JMJD6, JMY, JPH1, JPH3, JRKL, JUN, JUNB, JUND, KANK2, KANSL1, KANSL3, KAT2B, KAT5, KAT7, KAT8, KAZN, KBTBD4, KCND1, KCNK5, KCNMB3, KCTD1, KCTD10, KCTD11, KCTD14, KCTD15, KCTD9, KDM1A, KDM1B, KDM2A, KDM2B, KDM3A, KDM3B, KDM4B, KDM4C, KDM4D, KDM5B, KDM5C, KDM7A, KDM8, KHDC4, KHDRBS1, KHDRBS3, KHNYN, KHSRP, KIAA0040, KIAA0408, KIAA1143, KIAA1191
26. KIAA1549L, KIDINS220, KIF17, KIF23, KIFC2, KIN, KLF1, KLF11, KLF12, KLF16, KLF2, KLF3, KLF4, KLF5, KLF6, KLF7, KLF8, KLF9, KLHDC10, KLHDC3, KLHDC8A, KLHL11, KLHL18, KLHL2, KLHL32, KLHL38, KLHL8, KLK6, KLLN, KLRB1, KLRG2, KMT2A, KMT2B, KMT2C, KMT2E, KMT5A, KMT5C, KNL1, KPNA1, KPNA2, KPNA3, KPNA4, KRBA1, KRBA2, KRBOX1, KRBOX4, KY, L3MBTL1, L3MBTL2, LAGE3
27. LAS1L, LBHD1, LBX1, LBX2, LCAT, LCOR, LCORL, LDB1, LDLRAD1, LEF1, LEKR1, LENG8, LETM2, LGALS13, LGALS14, LGALSL, LHX1, LHX2, LHX6, LHX9, LIAS, LIG1, LIG3, LIG4, LIMD2, LIMK2, LIN37, LIN9, LINS1, LITAF, LKAAEAR1, LMO2, LMO4, LMTK3, LMX1B, LONRF2, LONRF3, LOXL2, LRATD1, LRATD2, LRIF1, LRMDA, LRP10, LRRC10B, LRRC2, LRRC20, LRRC28, LRRC31, LRRC32, LRRC42
28. LRRC58, LRRC61, LRRC75A, LRRN4CL, LSM10, LSM11, LSM2, LTC4S, LTO1, LUC7L, LUC7L2, LYL1, LYRM1, LYSMD1, LYST, LZIC, LZTR1, MAB21L1, MAB21L2, MAB21L3, MACROD1, MACROH2A1, MACROH2A2, MAD2L1, MAD2L2, MAEA, MAF1, MAFB, MAFF, MAFK, MAGEA10, MAGEB16, MAGEB17, MAGEC2, MAGIX, MAGOH, MAMDC4, MAML1, MAMLD1, MAN2C1, MAP2K4, MAP2K6, MAP3K3, MAP3K6, MAP3K7CL, MAP7D2, MAPDA, MAPK1, MAPK10, MAPK8
29. MAPKAP1, MAPKAPK2, MAPKAPK3, MASTL, MAT1A, MAT2A, MATCAP2, MATR3, MAU2, MAX, MAZ, MBD2, MBD3, MBD6, MBNL1, MBNL2, MBNL3, MBTD1, MCC, MCM2, MCM3, MCM4, MCM5, MCM6, MCM7, MCM8, MCM9, MCMBP, MCRS1, MDFI, MDM4, MDP1, MECP2, MED1, MED10, MED12, MED13, MED13L, MED15, MED18, MED21, MED22, MED25, MED26, MED28, MED29, MED30, MED31, MED4, MED6
30. MED8, MED9, MEF2A, MEF2D, MEGF9, MEIOSIN, MEIS1, MEIS2, MEIS3, MEN1, MEOX1, MEPCE, MESP1, METTL1, METTL14, METTL16, METTL17, METTL18, METTL21A, MFAP1, MFAP3L, MFHAS1, MGA, MGAT4B, MGMT, MGST3, MICU2, MIDEAS, MIDN, MIER1, MIER3, MIIP, MINDY1, MINDY2, MIOS, MIXL1, MKNK1, MLF2, MLH1, MLH3, MLLT1, MLLT10, MLLT3, MLLT6, MLST8, MLX, MLXIPL, MMACHC, MMS19, MMS22L
31. MN1, MNAT1, MNDA, MNT, MNX1, MOAP1, MORC2, MORC3, MORC4, MORF4L2, MORN2, MORN3, MPG, MPHOSPH8, MPLKIP, MRE11, MRFAP1, MRGBP, MROH1, MROH6, MROH8, MRTFA, MS4A14, MSANTD1, MSANTD3, MSANTD4, MSC, MSH2, MSH4, MSH6, MSL1, MSL3, MSRB1, MSX1, MT1E, MTA1, MTA2, MTA3, MTBP, MTCP1, MTF1, MTF2, MTFMT, MTMR3, MTO1, MTREX, MUTYH, MXI1, MYB, MYBL1
32. MYBL2, MYC, MYCBP, MYCBP2, MYCL, MYCT1, MYEF2, MYEOV, MYF5, MYF6, MYG1, MYH14, MYLK3, MYNN, MYO1A, MYO6, MYOCD, MYOD1, MYOG, MYPN, MYPOP, MYRF, MYSM1, MYT1, MZF1, Mgu, N4BP2, N4BP2L2, N4BP3, NAA38, NAA40, NAALAD2, NAALADL2, NABP1, NABP2, NACC1, NADK, NAE1, NAF1, NAIF1, NANOG, NANOGP8, NANOS3, NANS, NAP1L4, NAP1L5, NARF, NASP, NAT16, NAT9
33. NAV2, NAXE, NBEAL1, NBN, NCAPD3, NCAPG2, NCAPH2, NCBP2, NCKIPSD, NCOA1, NCOA3, NCOA6, NCOR1, NCOR2, NDUFB2, NECAB1, NEDD8, NEIL1, NEIL2, NEIL3, NEK11, NEK5, NEK7, NELFA, NELFB, NEMP1, NEMP2, NET1, NEU3, NEUROD4, NEUROG1, NEXMIF, NFAT5, NFATC2IP, NFE2L1, NFIA, NFIX, NFKB1, NFKBIB, NFKBIL1, NFRKB, NFX1, NFXL1, NFYA, NFYB, NFYC, NHEJ1, NHLRC1, NHLRC2, NICN1
34. NIPAL3, NIPBL, NKAP, NKX2-5, NKX2-8, NKX3-2, NKX6-1, NLK, NLRP10, NME7, NMRAL1, NMRK2, NOL4, NOL4L, NONO, NOP9, NOPCHAP1, NOSIP, NOTCH1, NOTO, NPAP1, NPAS1, NPAS2, NPAS3, NPDC1, NPEPL1, NPHP4, NPIPA1, NPIPA2, NPIPA3, NPIPA5, NPIPA7, NPIPA8, NPIPA9, NPIPB11, NPIPB12, NPIPB13, NPIPB15, NPIPB2, NPIPB3, NPIPB4, NPIPB5, NPIPB6, NPIPB7, NPIPB8, NPIPB9, NR0B2, NR1D2, NR1H2, NR1H3
35. NR1I2, NR1I3, NR2C1, NR2C2, NR2C2AP, NR2F1, NR2F2, NR3C2, NR4A1, NR5A1, NR6A1, NRCAM, NRDC, NRF1, NRG1, NRG2, NRL, NSD2, NSFL1C, NSMCE1, NSMCE2, NSMCE4A, NSMF, NSRP1, NSUN2, NT5DC1, NTAN1, NTAQ1, NTMT1, NUCKS1, NUDCD1, NUDT15, NUDT17, NUDT18, NUDT2, NUDT22, NUF2, NUFIP1, NUFIP2, NUMA1, NUP107, NUP188, NUP37, NUP54, NUP85, NUP88, NUPR1, NXF1, NXF3, NXT1
36. OAF, OAZ3, ODAM, OGFOD1, OGFOD2, OGFOD3, OGFR, OGG1, OGT, OLFM2, OLIG2, ONECUT1, ONECUT2, ONECUT3, ORC1, ORC2, ORC3, ORC5, OSGEP, OTP, OTX1, OTX2, OVCA2, OVOL1, OVOL2, OVOL3, OXNAD1, PAAF1, PABIR2, PABIR3, PAF1, PAK5, PAPOLA, PAPOLB, PAPOLG, PARG, PARP1, PARP12, PARP2, PARP4, PARP8, PARPBP, PATZ1, PAX2, PAX3, PAX5, PAX6, PAX8, PAXBP1, PAXX
37. PBDC1, PBOV1, PBRM1, PBX1, PBX2, PBX3, PBXIP1, PCBD1, PCDHAC2, PCDHB1, PCDHB2, PCDHB6, PCF11, PCGF1, PCGF2, PCGF3, PCGF5, PCIF1, PCNA, PCNP, PCNX1, PCYT1A, PDCD2, PDCD4, PDE1A, PDE7B, PDIK1L, PDS5A, PDS5B, PDX1, PDXK, PEG3, PEPD, PER2, PFKFB2, PFKFB3, PGAM1, PGAM2, PGAM4, PGAP6, PGBD1, PGBD4, PGBD5, PGC, PGCKA1, PGF, PGLS, PHACTR3, PHAX, PHC1
38. PHC2, PHC3, PHF1, PHF10, PHF11, PHF12, PHF20, PHF21A, PHF23, PHF3, PHF5A, PHF8, PHIP, PHKA2, PHOX2A, PHOX2B, PHTF2, PI4KA, PIANP, PIAS1, PIAS2, PIAS3, PIAS4, PIF1, PIGU, PIH1D2, PIMREG, PIN1, PIP4K2B, PIP5K1B, PIR, PITX2, PKNOX1, PKNOX2, PLAC8L1, PLAGL2, PLCXD2, PLEKHA1, PLEKHG1, PLEKHG2, PLEKHG4B, PLEKHG5, PLPPR1, PLPPR2, PLSCR2, PLXNA1, PM20D2, PMF1, PMS2, PNRC2
39. POGK, POGLUT2, POGLUT3, POGZ, POLA1, POLA2, POLD1, POLD2, POLD3, POLE, POLE3, POLE4, POLH, POLK, POLL, POLM, POLN, POLQ, POLR2A, POLR2B, POLR2C, POLR2E, POLR2G, POLR2H, POLR2I, POLR2J, POLR2J2, POLR2J3, POLR2L, POLR2M, POLR3A, POLR3C, POLR3D, POLR3E, POLR3F, POLR3G, POLR3H, POLR3K, POMT2, POP5, POT1, POU2AF2, POU2AF3, POU2F1, POU2F3, POU3F1, POU3F2, POU3F3, POU3F4, POU4F3
40. POU5F1, POU5F1B, POU5F2, PP2D1, PPARA, PPARGC1A, PPARGC1B, PPHLN1, PPIL2, PPIL3, PPIL4, PPM1D, PPM1F, PPM1G, PPM1H, PPME1, PPP1CB, PPP1R10, PPP1R13B, PPP1R14A, PPP1R1C, PPP1R2, PPP1R26, PPP1R2B, PPP1R35, PPP2CB, PPP2R3B, PPP2R3C, PPP4C, PPP4R2, PPP4R3A, PPRC1, PRAC1, PRAME, PRAMEF12, PRDM10, PRDM12, PRDM14, PRDM16, PRDM4, PRDM6, PRELID2, PRELID3B, PRICKLE1, PRIM2, PRKAB2, PRKAG2, PRKCB, PRKD2, PRKDC
41. PRKX, PRMT1, PRMT7, PROB1, PRODH2, PROSER1, PROX1, PRPF3, PRPF31, PRPF38A, PRPF39, PRR13, PRR14, PRR14L, PRR16, PRR22, PRR23E, PRR3, PRRT4, PRRX1, PRRX2, PRTFDC1, PSIP1, PSKH2, PSMA1, PSMA6, PSMB1, PSMB2, PSMB4, PSMB5, PSMB7, PSMC3IP, PSMD1, PSMD14, PSMD3, PSMD4, PSME2, PSME3, PSME3IP1, PSME4, PSORS1C1, PSPC1, PTBP1, PTBP2, PTBP3, PTER, PTF1A, PTK6, PTMA, PTOV1
42. PTPA, PTPDC1, PTPN14, PTPN2, PTPN22, PTPN4, PTPN6, PTRHD1, PTTG1IP, PUDP, PUF60, PURB, PUS3, PUS7, PVALB, PWWP2A, PWWP2B, PYCARD, PYGO1, PYGO2, PYURF, QKI, QSER1, R3HDM2, R3HDM4, RAB3A, RAB3GAP1, RAB3IP, RAB9A, RACGAP1, RACK1, RAD17, RAD21, RAD23A, RAD23B, RAD50, RAD51AP1, RAD54L, RAD54L2, RAD9A, RAG1, RAG2, RAI1, RAI14, RALGDS, RALY, RALYL, RAMAC, RAMACL, RAN
43. RANBP3, RANBP3L, RANBP9, RANGRF, RAPGEF5, RARA, RARB, RARG, RASD1, RASGEF1B, RASSF2, RAVER1, RAVER2, RB1, RBAK, RBBP4, RBBP7, RBBP8, RBBP9, RBFOX1, RBFOX2, RBFOX3, RBL1, RBM11, RBM12, RBM12B, RBM15, RBM15B, RBM17, RBM18, RBM22, RBM24, RBM3, RBM33, RBM4, RBM42, RBM45, RBM48, RBM4B, RBM5, RBM7, RBMX, RBMXL1, RBMY1A1, RBMY1B, RBMY1D, RBMY1E, RBMY1F, RBPJ, RBPMS
44. RBX1, RCBTB1, RCC1, RCL1, RCOR1, RCOR2, RCOR3, RDH14, RDH8, REC8, RECQL, RECQL4, RECQL5, RELB, REPIN1, RERGL, REST, REV3L, REXO1, RFC1, RFC2, RFC4, RFC5, RFESD, RFNG, RFWD3, RFX1, RFX3, RFX4, RFX5, RFX8, RFXANK, RGCC, RGL2, RGL3, RGMA, RGMB, RGS10, RGS14, RGS6, RGS9, RHBDL1, RHBG, RHOBTB1, RHOXF1, RHPN1, RIF1, RIMBP2, RIMOC1, RIMS4
45. RING1, RIPOR3, RIT2, RITA1, RLF, RLIM, RMC1, RMND5A, RNASEH2A, RNASEH2B, RNASEH2C, RNF10, RNF111, RNF113A, RNF126, RNF14, RNF166, RNF168, RNF181, RNF2, RNF20, RNF208, RNF220, RNF26, RNF34, RNF38, RNF40, RNF44, RNF7, RNF8, RNFT2, RNGTT, RNMT, RNPC3, RNPEPL1, RNPS1, RORB, RP9, RPA1, RPA4, RPAP1, RPP25, RPP25L, RPP40, RPRD1B, RPS19, RPS6KA2, RPS6KA4, RPS6KA5, RPS6KB1
46. RPS6KL1, RPUSD3, RRAGD, RRM2B, RRP9, RSBN1, RSC1A1, RSF1, RSRP1, RTCA, RTCB, RTF1, RTKN2, RTL3, RTL4, RTL5, RTP4, RTRAF, RUFY2, RUNX1, RUNX1T1, RUNX2, RXRA, RXRB, RYBP, S100A4, S100A5, S100P, SAAL1, SAFB, SAFB2, SAGE1, SALL1, SALL4, SAMD1, SAMD10, SAMHD1, SAP30, SAP30BP, SART3, SATB1, SATB2, SATL1, SBF2, SBNO1, SCAF1, SCAF11, SCAF4, SCAF8, SCARF2
47. SCFD2, SCMH1, SCML1, SCML4, SCNM1, SCRN2, SCRT2, SDCBP2, SEC14L2, SEC14L6, SECISBP2, SECISBP2L, SEMA6A, SENP1, SENP6, SENP7, SEPHS1, SEPHS2, SERF2, SERGEF, SERPINA10, SERPINB10, SERPINB9, SERTAD2, SERTAD4, SESN3, SET, SETBP1, SETD1B, SETD5, SETD6, SETD9, SETDB1, SETDB2, SETSIP, SETX, SF1, SF3A2, SF3B5, SF3B6, SFMBT1, SFPQ, SFSWAP, SGK2, SGMS1, SGO1, SGO2, SGPP1, SGTA, SH2B1
48. SH2B3, SH3BGRL2, SH3RF2, SH3RF3, SH3YL1, SHC3, SHE, SHF, SHFL, SHISA2, SHLD2, SHOC1, SHOX, SHQ1, SIAH2, SIK1, SIMC1, SIN3A, SIN3B, SINHCAF, SIRT1, SIRT6, SIRT7, SIVA1, SIX1, SIX2, SIX3, SIX4, SIX6, SKAP2, SKI, SKIC3, SKIL, SKOR1, SKP1, SLC12A8, SLC16A9, SLC17A9, SLC23A3, SLC25A30, SLC35E2B, SLC35F1, SLC39A11, SLC4A11, SLC4A1AP, SLC4A3, SLC5A11, SLC66A2, SLC6A11, SLC7A6OS
49. SLC9B2, SLF1, SLFN11, SLFN5, SLU7, SLX1B, SLX4, SMAD3, SMAD5, SMAD9, SMARCA1, SMARCA2, SMARCAD1, SMARCAL1, SMARCB1, SMARCC1, SMARCC2, SMARCD1, SMARCD2, SMARCD3, SMARCE1, SMC1A, SMC2, SMC3, SMC6, SMCHD1, SMCR8, SMG1, SMG8, SMIM13, SMIM18, SMIM22, SMIM24, SMIM26, SMNDC1, SMOX, SMTN, SMUG1, SMYD3, SMYD5, SNAI1, SNAI2, SNAI3, SNAPC5, SNIP1, SNRNP200, SNRNP25, SNRNP27, SNRNP48, SNRNP70
50. SNRPA, SNRPA1, SNRPB, SNRPC, SNRPD3, SNRPG, SNRPN, SNW1, SNX20, SOBP, SOCS1, SOD1, SOX10, SOX11, SOX12, SOX13, SOX15, SOX17, SOX18, SOX2, SOX21, SOX3, SOX4, SOX5, SOX6, SOX8, SOX9, SP1, SP110, SP140L, SP2, SP3, SP4, SP6, SP8, SPAG7, SPANXA1, SPANXB1, SPANXC, SPANXD, SPANXN2, SPANXN3, SPAST, SPATA13, SPATA33, SPATA4, SPATS1, SPC24, SPDEF, SPDYA
51. SPEN, SPHK2, SPI1, SPIDR, SPIN1, SPIN2A, SPIN2B, SPIN3, SPIRE2, SPMIP3, SPRED1, SPRED2, SPRTN, SPRYD4, SRA1, SRARP, SRCAP, SREBF1, SRF, SRM, SRRT, SRSF1, SRSF10, SRSF2, SRSF3, SRSF5, SRSF7, SRSF8, SRSF9, SS18, SSB, SSBP2, SSBP3, SSBP4, ST6GALNAC3, ST7, STAC3, STAG1, STAMBP, STAU2, STEEP1, STK17B, STK26, STK39, STN1, STOX1, STPG1, STPG4, STXBP3, STYX
52. STYXL2, SUFU, SUGP1, SUGP2, SUPT16H, SUPT3H, SUPT4H1, SUPT5H, SUPT7L, SUSD1, SWSAP1, SYCE1, SYCE2, SYCP2, SYCP2L, SYDE1, SYMPK, SYN2, SYNCRIP, SYNGAP1, SYVN1, TADA1, TADA3, TAF1, TAF10, TAF11, TAF13, TAF15, TAF1A, TAF1D, TAF4, TAF4B, TAF5, TAF6, TAF6L, TAF7, TAF7L, TAF8, TAF9, TAF9B, TAL1, TARBP2, TARDBP, TASL, TASOR, TASOR2, TATDN1, TATDN3, TBK1, TBKBP1
53. TBL1X, TBL1XR1, TBL1Y, TBP, TBPL1, TBRG1, TBX10, TBX15, TBX18, TBX2, TBX3, TBX5, TBX6, TBXT, TCEA1, TCEA2, TCEA3, TCEAL1, TCEAL3, TCEAL5, TCEAL6, TCEAL7, TCEAL8, TCEANC2, TCERG1, TCERG1L, TCF20, TCF21, TCF3, TCF7, TCF7L1, TCFL5, TCIM, TDG, TDP1, TDRD3, TEAD1, TEAD2, TEAD4, TECPR2, TEN1, TENM3, TENT4A, TENT5A, TENT5C, TEP1, TERB1, TERT, TESC, TESK2
54. TESMIN, TET1, TET2, TET3, TEX10, TEX2, TEX261, TEX52, TEX55, TFAP2A, TFAP2B, TFAP2C, TFAP2D, TFCP2, TFDP1, TFDP2, TFEC, TFF3, TFIP11, TFPT, TGDS, TGIF1, TGIF2, TGIF2LX, THAP1, THAP10, THAP11, THAP3, THAP5, THAP7, THAP8, THEMIS2, THOC2, THOC3, THOC5, THRSP, THSD7B, THTPA, THUMPD2, THY1, TIA1, TIAL1, TICRR, TIGD6, TIMELESS, TKT, TLE1, TLE3, TLE4, TLE5
55. TLK1, TLX2, TLX3, TM2D1, TM2D3, TMEM100, TMEM104, TMEM184A, TMEM233, TMEM250, TMEM255B, TMEM267, TMEM38A, TMEM39A, TMEM41A, TMEM42, TMEM45B, TMEM69, TMEM82, TMEM92, TMEM94, TMEM98, TMPRSS5, TMUB1, TNFAIP8, TNIK, TNIP1, TNIP2, TNKS, TNNC2, TNNI1, TNPO1, TNRC6C, TOB1, TONSL, TOP2A, TOP2B, TOP3B, TOPORS, TOR4A, TOX2, TOX3, TOX4, TP53, TP63, TPBG, TPI1, TPRG1, TPX2, TRA2B
56. TRAF1, TRAFD1, TRANK1, TRERF1, TRIB2, TRIB3, TRIM21, TRIM24, TRIM28, TRIM35, TRIM49D2, TRIM56, TRIM66, TRIM8, TRIR, TRMO, TRMT10B, TRMT12, TRMT1L, TRMT2B, TRMT6, TRMT9B, TRNAU1AP, TRPS1, TRRAP, TSEN2, TSEN34, TSEN54, TSHZ1, TSHZ3, TSKU, TSNAX, TSNAXIP1, TSPAN13, TSPAN2, TSPAN32, TSPYL6, TSR1, TSSC4, TSTD2, TTC13, TTC14, TTC21A, TTC24, TTC33, TTC36, TTC39C, TTC5, TTC9C, TUT1
57. TWIST2, TXNL4A, TXNL4B, TXNRD1, TXNRD3, U2AF1, U2AF1L4, U2SURP, UACA, UBA1, UBA2, UBASH3A, UBD, UBE2E1, UBE2E2, UBE2I, UBE2M, UBE2N, UBE2NL, UBE2Q1, UBE2QL1, UBE2V1, UBE2V2, UBE3A, UBFD1, UBL7, UBN1, UBN2, UBOX5, UBP1, UBQLN1, UBQLN4, UBR2, UBR4, UBR5, UBR7, UBXN2B, UBXN7, UCK1, UCK2, UEVLD, UGDH, UGT3A2, UHMK1, UHRF1, UHRF2, UMAD1, UNC93B1, UNCX, UNG
58. UPF1, UPP1, UPP2, UPRT, URI1, USB1, USF1, USF2, USP1, USP11, USP12, USP24, USP26, USP28, USP3, USP34, USP38, USP39, USP4, USP42, USP48, USP7, UTY, UVSSA, VCF1, VDR, VEZF1, VEZT, VGLL1, VPS33A, VRK1, VRTN, VSIG10L, VSIG2, VWA5A, VWCE, WAC, WAPL, WASHC4, WBP11, WBP4, WDFY4, WDHD1, WDR13, WDR18, WDR25, WDR27, WDR4, WDR41, WDR5
59. WDR55, WDR5B, WDR7, WDR81, WEE2, WIZ, WRNIP1, WSCD1, WSCD2, WT1, XAB2, XAGE1B, XDH, XPC, XPO4, XPO5, XPOT, XRCC1, XRCC3, XRCC4, XRCC5, XRCC6, XRRA1, YAF2, YAP1, YBEY, YEATS2, YEATS4, YJU2, YTHDC1, YTHDC2, YY1, ZAR1L, ZBED4, ZBED6, ZBTB1, ZBTB10, ZBTB11, ZBTB12, ZBTB14, ZBTB21, ZBTB22, ZBTB24, ZBTB25, ZBTB34, ZBTB38, ZBTB40, ZBTB42, ZBTB44, ZBTB46
60. ZBTB47, ZBTB48, ZBTB49, ZBTB6, ZBTB7A, ZBTB7B, ZBTB8B, ZBTB9, ZC3H13, ZC3H3, ZC3H4, ZC3H8, ZCCHC8, ZCCHC9, ZDBF2, ZDHHC12, ZDHHC16, ZDHHC23, ZEB1, ZFAND5, ZFAND6, ZFC3H1, ZFHX3, ZFP1, ZFP28, ZFP37, ZFP62, ZFP64, ZFP69, ZFP69B, ZFPM1, ZFPM2, ZFR, ZFR2, ZFTRAF1, ZFX, ZFY, ZGRF1, ZHX1, ZHX1-C8orf76, ZHX2, ZHX3, ZIC1, ZIC3, ZIC4, ZKSCAN2, ZKSCAN3, ZKSCAN4, ZKSCAN8, ZMAT1
61. ZMAT3, ZMAT5, ZMIZ1, ZMIZ2, ZMYM3, ZMYM4, ZMYM5, ZMYM6, ZMYND11, ZMYND12, ZNF112, ZNF12, ZNF131, ZNF134, ZNF140, ZNF143, ZNF148, ZNF180, ZNF181, ZNF182, ZNF184, ZNF195, ZNF197, ZNF205, ZNF207, ZNF212, ZNF214, ZNF219, ZNF22, ZNF222, ZNF223, ZNF225, ZNF232, ZNF233, ZNF235, ZNF24, ZNF248, ZNF251, ZNF256, ZNF264, ZNF267, ZNF273, ZNF274, ZNF277, ZNF280A, ZNF280B, ZNF281, ZNF282, ZNF283, ZNF296
62. ZNF3, ZNF30, ZNF300, ZNF302, ZNF317, ZNF318, ZNF319, ZNF320, ZNF322, ZNF326, ZNF329, ZNF331, ZNF333, ZNF334, ZNF335, ZNF34, ZNF343, ZNF346, ZNF35, ZNF350, ZNF354B, ZNF354C, ZNF358, ZNF362, ZNF366, ZNF367, ZNF384, ZNF394, ZNF395, ZNF407, ZNF41, ZNF410, ZNF414, ZNF416, ZNF417, ZNF418, ZNF419, ZNF420, ZNF423, ZNF425, ZNF426, ZNF429, ZNF432, ZNF438, ZNF439, ZNF44, ZNF440, ZNF443, ZNF444, ZNF445
63. ZNF45, ZNF451, ZNF460, ZNF462, ZNF469, ZNF471, ZNF473, ZNF480, ZNF484, ZNF496, ZNF497, ZNF500, ZNF510, ZNF512, ZNF512B, ZNF516, ZNF517, ZNF518A, ZNF518B, ZNF521, ZNF524, ZNF529, ZNF532, ZNF540, ZNF541, ZNF543, ZNF544, ZNF546, ZNF548, ZNF549, ZNF552, ZNF554, ZNF556, ZNF559, ZNF560, ZNF561, ZNF562, ZNF566, ZNF567, ZNF568, ZNF570, ZNF574, ZNF575, ZNF579, ZNF580, ZNF587, ZNF587B, ZNF589, ZNF592, ZNF594
64. ZNF605, ZNF606, ZNF607, ZNF608, ZNF609, ZNF610, ZNF613, ZNF614, ZNF618, ZNF619, ZNF623, ZNF627, ZNF628, ZNF629, ZNF630, ZNF638, ZNF639, ZNF641, ZNF652, ZNF653, ZNF655, ZNF658, ZNF664, ZNF667, ZNF670, ZNF671, ZNF672, ZNF674, ZNF677, ZNF680, ZNF687, ZNF688, ZNF69, ZNF691, ZNF696, ZNF697, ZNF700, ZNF701, ZNF704, ZNF707, ZNF709, ZNF711, ZNF727, ZNF736, ZNF74, ZNF740, ZNF75A, ZNF76, ZNF763, ZNF768
65. ZNF770, ZNF773, ZNF776, ZNF777, ZNF780A, ZNF780B, ZNF784, ZNF787, ZNF789, ZNF791, ZNF793, ZNF799, ZNF805, ZNF814, ZNF827, ZNF829, ZNF83, ZNF830, ZNF84, ZNF843, ZNF85, ZNF850, ZNF878, ZNF879, ZNF891, ZNF90, ZNF92, ZNHIT1, ZPLD1, ZRANB1, ZRANB2, ZRANB3, ZSCAN10, ZSCAN12, ZSCAN16, ZSCAN18, ZSCAN2, ZSCAN20, ZSCAN29, ZSCAN30, ZSCAN31, ZSCAN32, ZSCAN9, ZSWIM9, ZUP1, ZXDA, ZXDB, ZYG11A, ZZEF1